Pathway figure: Schematic representation of the cholinergic anti‐inflammatory pathway
Paper: Intestinal macrophages and their interaction with the enteric nervous system in health and inflammatory bowel disease. Elisa Meroni, et al. Acta Physiol (Oxf). 2019 Mar;225(3):e13163. PMC6519157, F2

Caption: Schematic representation of the cholinergic anti‐inflammatory pathway. Inflammatory mediators, such as cytokines, are released by activated macrophages and other immune cells upon immune challenge. These mediators are detected by the afferent arm of the inflammatory reflex. Efferent vagus nerve cholinergic output to the spleen and gastrointestinal tract regulates immune activation and suppresses pro‐inflammatory cytokine release. Vagal nerve stimulation of the intact vagus nerve stimulates both afferent and efferent fibres. Electrical stimulation of afferent nerve fibres activates neurons in the nucleus of the tractus solitarius, leading to activation of not only efferent vagus nerves but most likely also of an adrenergic pathway resulting in the release of noradrenaline (NA) in the spleen, the major organ source of TNF and other pro‐inflammatory cytokines during endotoxemia and other inflammatory conditions. Here, NE reduces TNF production by splenic macrophages via activation of T cells releasing acetylcholine (ACh) and binding the α7nAChR
